Relations of Homo sapiens NCLN in Comparative Toxicogenomics Database, through Pathway Commons
Gene-to-gene relations here were derived automatically, often by joining two papers through a shared chemical. They need not mean that one gene acts on the other.

NCLN has its expression controlled by FGF2 [PMID 37664457]; NOG [PMID 27188386].
NCLN is affected by 17beta-estradiol [PMID 22194820, 23019147]; Arsenic [PMID 25304211]; N(alpha)-methyl-L-tryptophan [PMID 31054353]; N,N,N',N'-tetrakis(2-pyridylmethyl)ethylenediamine [PMID 12756304]; atrazine [PMID 22378314]; benzo[a]pyrene [PMID 21715664, 26238291]; bisphenol A [PMID 31601247, 34186270, 37567409]; bisphenol F [PMID 34186270]; cisplatin [PMID 27594783]; cyclosporin A [PMID 20106945, 27989131]; dicrotophos [PMID 28302478]; dioxygen [PMID 26516004]; dorsomorphin [PMID 27188386]; doxorubicin [PMID 29803840]; entinostat [PMID 26272509, 27188386]; fulvestrant [PMID 31601247]; ivermectin [PMID 32959892]; lead(0) [PMID 28903495]; methyl methanesulfonate [PMID 23649840]; nickel atom [PMID 24768652, 25583101]; ozone [PMID 35430440]; paracetamol [PMID 22230336]; phenylmercury acetate [PMID 26272509, 27188386]; sodium arsenite [PMID 34032870]; valproic acid [PMID 23179753, 28001369].
NCLN is affected by zinc sulfate [PMID 12756304].